MEPCE: innate immunity interactions
Curated in InnateDB. Organism: Homo sapiens.

BMI1 physically associates with MEPCE (physical association). coimmunoprecipitation, epithelial cell, prostate gland, PMID 24457600